Organism: Clostridium botulinum (strain Hall / ATCC 3502 / NCTC 13319 / Type A)

Sub-pathway: L-seryl-tRNA(Sec) from L-serine and tRNA(Sec)
Step 1 of 1: Serine--tRNA ligase, gene serS (CBO0016), UniProt A5HXR1, EC 6.1.1.11
  tRNA(Ser) + L-serine + ATP = L-seryl-tRNA(Ser) + AMP + diphosphate + H(+) [RHEA:12292]
  tRNA(Sec) + L-serine + ATP = L-seryl-tRNA(Sec) + AMP + diphosphate + H(+) [RHEA:42580]
  Location: Cytoplasm
  Evidence for the pathway: by sequence model

Sub-pathway: selenocysteinyl-tRNA(Sec) from L-seryl-tRNA(Sec) (bacterial route)
Step 1 of 1: L-seryl-tRNA(Sec) selenium transferase, gene selA (CBO2976), UniProt A5I656, EC 2.9.1.1
  L-seryl-tRNA(Sec) + selenophosphate + H(+) = L-selenocysteinyl-tRNA(Sec) + phosphate [RHEA:22728]
  Cofactors: pyridoxal 5'-phosphate
  Location: Cytoplasm
  Evidence for the pathway: by sequence model

Pathway: selenocysteinyl-tRNA(Sec) biosynthesis (aminoacyl-trna biosynthesis) in Clostridium botulinum (strain Hall / ATCC 3502 / NCTC 13319 / Type A).
